A drug

Properties
- Formula: C9H22NO7P2. Na. H2O
- Exact mass: 359.0875
- Mol weight: 359.23

Efficacy
- Antiresorptive, Osteoporosis agent, Farnesylpyrophosphate synthetase inhibitor

Diseases
- Osteoporosis

Targets
- FDPS

Pathways of the targets
- Terpenoid backbone biosynthesis (hsa00900)

Interactions
- Drug interaction

Class
- Musculo-skeletal system agent
- DG03232  Osteoporosis agent
- DG01600  Bisphosphonate

The drug described above: Ibandronate sodium (USAN)
KEGG drug D04486
Also called: Ibandronate sodium hydrate (JAN); Ibandronate sodium monohydrate; Bondronat (TN); Boniva (TN); Bonviva (TN)

Classification
- Anatomical Therapeutic Chemical (ATC) classification > M MUSCULO-SKELETAL SYSTEM > M05 DRUGS FOR TREATMENT OF BONE DISEASES > M05B DRUGS AFFECTING BONE STRUCTURE AND MINERALIZATION > M05BA Bisphosphonates > M05BA06 Ibandronic acid
- USP drug classification > Metabolic Bone Disease Agents > Bisphosphonates > Ibandronate
- Therapeutic category of drugs in Japan > 3  Agents affecting metabolism > 39  Other agents affecting metabolism > 399  Miscellaneous > 3999  Others
- Drug groups > Musculo-skeletal system agent > DG03232  Osteoporosis agent > DG01600  Bisphosphonate > DG00785  Ibandronic acid
- Drug classes > Musculo-skeletal system agent > DG03232  Osteoporosis agent
- Target-based classification of drugs > Enzymes > Transferases (EC2) > Alkyl/Aryl transferases > FDPS
- New drug approvals in the USA [br08319.html] > New molecular entities and new therapeutic biological products
- New drug approvals in Europe [br08329.html] > European public assessment reports (EPAR) authorised medicine
- New drug approvals in Japan [br08318.html] > Drugs with new active ingredients
- New drug approvals in the USA, Europe and Japan [br08328.html] > Approval dates by FDA, EMA and PMDA

Comment
- Bisphosphonate
- Therapeutic category: 3999
- ATC code: M05BA06
- Chemical structure group: DG00785
- Product (DG00785): D04486<JP/US>

Cross-references
- CAS: 138926-19-9
- PubChem: 47206334
- LigandBox: D04486
